Type: synthetic organic

Targets:
1. fms related receptor tyrosine kinase 4 [FLT4] (inhibitor, inhibition; pIC50 6.4; human; PMID 36649216)
2. mitogen-activated protein kinase 10 [MAPK10] (inhibitor, inhibition; pIC50 7.1; human; PMID 36649216)
3. mitogen-activated protein kinase 8 [MAPK8] (inhibitor, inhibition; pIC50 5.0; human; PMID 36649216)
4. mitogen-activated protein kinase 9 [MAPK9] (inhibitor, inhibition; pIC50 5.0; human; PMID 36649216)
5. TRAF2 and NCK interacting kinase [TNIK] (inhibitor, inhibition; pIC50 6.4; human; PMID 36649216)

Ligand: compound 25c [PMID: 36649216]